Compound: Fisetin 8-C-glucoside
KEGG compound C10042

Properties:
- Formula: C21H20O11
- Exact mass: 448.1006
- Mol weight: 448.38

Classification:
- Lipids > PK  Polyketides > PK12 Flavonoids > PK1211 Flavones and Flavonols
- Glycosides > C-glycosides

Cross-references:
- CAS: 108335-27-9
- PubChem: 12228
- ChEBI: 5065
- LIPIDMAPS: LMPK12111554
- KNApSAcK: C00001039
- NIKKAJI: J2.771.634B
